Pathway figure: Decoding the secrets of longevity: unraveling nutraceutical and miRNA-Mediated aging pathways and therapeutic strategies
Paper: Decoding the secrets of longevity: unraveling nutraceutical and miRNA-Mediated aging pathways and therapeutic strategies. Rania M. Salama, et al. Front Aging. 2024;5:1373741. PMC11007187, F1
Automatic matches of the figure's words to Homo sapiens gene names (unchecked): AGO4, AGO2, AGO1, AGO3, RAN, DROSHA

Caption: An overview of canonical and non-canonical pathways in miRNA biogenesis. In the canonical pathway, RNA Pol II transcribes the miRNA gene, and the microprocessor complex (Drosha and DGCR8) processes it to form a pre-miRNA. The non-canonical route is Drosha/DGCR8-independent and produces pre-miRNA directly from the entire intron. Both pathways converge as pre-miRNA is exported to the cytoplasm by EXP 5 and Ran-GTP. In the cytoplasm, Dicer processes pre-miRNA into a smaller double-stranded miRNA, which undergoes further cleavage to create a miRNA duplex. The duplex binds to Ago to form the RISC. The Ago-bound miRNA duplex unwinds, selecting either the 5p or 3p strand for the mature RISC complex. Ago, argonaute1; DGCR8, DiGeorge Critical Region 8; Dicer, an endoribonuclease enzyme that in humans is encoded by the DICER1 gene; Drosha, double-stranded RNA-specific endoribonuclease; EXP 5, Exportin-5; miRNA, microRNA; Ran, RAS-related nuclear protein; RISC, RNA-induced silencing complex; RNA Pol II, RNA polymerase II; TRBP, transactivation response element RNA-binding protein.
